5-hydroxytryptamine receptor (TC 1.A.9.2)
Organism: Homo sapiens
Source: UniProt family, subfamily

Members (5):
- HTR3A, HTR3B, HTR3C, HTR3D, HTR3E